Protein: Ptpra (protein tyrosine phosphatase receptor type A)
Species: Mus musculus
Database: PhosphoSitePlus regulatory sites
Protein type: EC 3.1.3.48; Membrane protein, integral; Motility/polarity/chemotaxis; PHOSPHATASE; Receptor protein phosphatase, tyrosine
UniProt: P18052

Modified sites with a known effect (3):
- S180 phosphorylation: QAGSHSNsFRLSNGR | function: enzymatic activity, induced | process: cytoskeletal reorganization | note: neurite outgrowth | PMID 18809727
- S204 phosphorylation: PLLARSPsTNRKYPP | function: molecular association, regulation; enzymatic activity, induced | process: cytoskeletal reorganization | protein binding: Src iso1 (disrupted) | note: neurite outgrowth | PMID 18809727; 20385765
- Y825 phosphorylation: YIDAFSDyANFK___ | function: molecular association, regulation; enzymatic activity, induced | protein binding: GRB2 (induced); Src (induced) | PMID 12834342; 17507376; 7518772
